SNTA1 (syntrophin, alpha 1 (dystrophin-associated protein A1, 59kDa, acidic component))
Signalling relations curated in SPIKE. Organism: Homo sapiens.

- Interacts with: MED8 (IP) [PMID 16169070]; MAPK12 (Y2H) [PMID 10212242]; DTNA (IP) [PMID 16713569]; ABCA1 (Y2H) [PMID 17145710]; XRCC6 (IP) [PMID 16169070]